# ERF (ETS2 repressor factor)

Organism: Homo sapiens
Source: OmniPath curated transcription factor targets

Targets, with the resources that list them (3):
- ETS2 (ETS proto-oncogene 2, transcription factor): CollecTRI, DoRothEA, ExTRI, FANTOM4, TRRUST; PMID 7588608
- PRL (prolactin): CollecTRI, DoRothEA, ExTRI, GEREDB, TRRUST; PMID 12121979, 9822660
- UTRN (utrophin): CollecTRI, DoRothEA, ExTRI, TRRUST; PMID 17507653
